Curated chemical-gene interactions, Comparative Toxicogenomics Database
Organism: Rattus norvegicus

The compound results in decreased expression of mRNA:
- Cyp51, Ebp, Fgfr2, Fsd2, Hey1, Id1, Igf1, Msh2, Myocd, Sox9, Tcf21 (PMID 26472102)
- Bmp6, Hsd11b2, Igfbp7, Nr4a3, Nsdhl, Scarb1, Srd5a1 (PMID 19560483)
- Cyp11b1, Cyp11b2, Cyp17a1, Dhcr7, HSD3B, Rhoxf10 (PMID 22112501)
- Hnf1a, Insig1, Ldlr, Lhcgr, Nr0b1, Svs5 (PMID 15728792)
- Hmgcr, Hmgcs1, Hsd3b3, Mvd, Wnt7a (PMID 33983380)
- Agtr1a, Cyp21a1, Mc2r, Nr5a1 (PMID 36715143)
- Bcl2, Hsd17b3, Hsd3b1, Lhb (PMID 33798595)
- Cyp11a1, Insl3, Star (PMID 21177253)
- Inha (PMID 25055962)

The compound results in increased expression of mRNA:
- Acaa2, Acox1, Acsl1, Acsl3, Angptl4, Aqp7, Cpt1a, Cpt1b, Cpt2, Ehhadh, Fabp1, Fads2, Hmgcs2, Pck1, Scd, Slc27a2 (PMID 33983380)
- Akr1b15, Atp1a1, Cyp19a1, Hsd17b8, Star (PMID 19560483)
- Cyp11a1, Cyp27a1, Hsd17b11, Msh2 (PMID 26472102)
- Grb14, Nr4a1 (PMID 15728792)
- Gata4 (PMID 22112501)
- Gnrhr (PMID 33798595)

The compound results in decreased expression of protein:
- Agtr1a, Cat, Cort, Cyp11a1, Cyp11b1, Cyp11b2, Cyp21a1, Gpx1, Mc2r, Nr4a2, Nr5a1, Pomc, Sod1 (PMID 36715143)
- Bcl2, Cyp17a1, Hsd17b3, Hsd3b1, Lhcgr, Scarb1, Sirt1, Star (PMID 33798595)

The compound results in decreased phosphorylation of protein:
- Akt1 (PMID 36715143)

The compound results in decreased activity of protein:
- Cyp17a1 (PMID 6829050)

The compound results in decreased secretion of protein:
- Lhb (PMID 33798595)

Interactions in context:
- [Simvastatin co-treated with the compound] results in decreased expression of ACAA2 mRNA (PMID 25055962)
- [Simvastatin co-treated with the compound] results in decreased expression of CYP11A1 mRNA (PMID 25055962)
- [Simvastatin co-treated with the compound] results in decreased expression of CYP11B1 mRNA (PMID 25055962)
- [Simvastatin co-treated with the compound] results in decreased expression of CYP11B2 mRNA (PMID 25055962)
- [Simvastatin co-treated with the compound] results in decreased expression of CYP17A1 mRNA (PMID 25055962)
- [Simvastatin co-treated with the compound] results in decreased expression of DHCR7 mRNA (PMID 25055962)
- [Simvastatin co-treated with the compound] results in decreased expression of HSD3B mRNA (PMID 25055962)
- [Simvastatin co-treated with the compound] results in decreased expression of INHA mRNA (PMID 25055962)
- [Simvastatin co-treated with the compound] results in decreased expression of INSL3 mRNA (PMID 25055962)
- [Simvastatin co-treated with the compound] results in decreased expression of NR0B1 mRNA (PMID 25055962)
- [Simvastatin co-treated with the compound] results in decreased expression of SCARB1 mRNA (PMID 25055962)
- [Simvastatin co-treated with the compound] results in decreased expression of SNX17 mRNA (PMID 25055962)
- [Simvastatin co-treated with the compound] results in decreased expression of STAR mRNA (PMID 25055962)

Effects on cell and tissue processes:
- the compound affects aldosterone metabolic process, in Serum (PMID 36715143)
- [the compound affects aldosterone metabolic process] which results in decreased abundance of Aldosterone, in Serum (PMID 36715143)
- the compound affects male genitalia morphogenesis, in Genitalia, Male (PMID 33798595)
- the compound results in increased negative regulation of testosterone secretion, in Serum (PMID 33798595)
- the compound results in increased positive regulation of apoptotic process, in Leydig Cells (PMID 33798595)
- the compound results in increased positive regulation of cell population proliferation, in Fetus, Leydig Cells (PMID 33798595)
- the compound affects testosterone biosynthetic process, in Fetus, Testis (PMID 33983380)
- [the compound affects testosterone biosynthetic process] which results in decreased abundance of Testosterone, in Fetus, Testis (PMID 33983380)
- the compound results in decreased testosterone biosynthetic process, in Testis (PMID 26454885)

Compound: di-n-pentyl phthalate (MeSH C034171)
